Organism: Staphylococcus aureus (strain N315)

Sub-pathway: L-glutamate from L-proline
Step 2 of 2: 1-pyrroline-5-carboxylate dehydrogenase, gene rocA (SA2341), UniProt P99076, EC 1.2.1.88
  L-glutamate 5-semialdehyde + NAD(+) + H2O = L-glutamate + NADH + 2 H(+) [RHEA:30235]
  Evidence for the pathway: by sequence model

Pathway: L-proline degradation into L-glutamate (amino-acid degradation) in Staphylococcus aureus (strain N315).
